Pathway figure: Protection mechanisms of BPS in diabetic nephropathy
Paper: The Protective Effect of Beraprost Sodium on Diabetic Nephropathy by Inhibiting Inflammation and p38 MAPK Signaling Pathway in High-Fat Diet/Streptozotocin-Induced Diabetic Rats. Li Peng, et al. Int J Endocrinol. 2016;2016:1690474. PMC4860249, F8
Automatic matches of the figure's words to Homo sapiens gene names (unchecked): MAPK8, MAPK12, MAPK13, MAPK14, MAPK11, SOD2, SOD1, SOD3, MAPK9, MAPK10, EDN1, IL6, ATF2, TNF, CREB3L4, ATF1, CREB3L2, CREM, CREB3, CREB3L1, CREB3L3, CREB1, MPO, MAPK1, MAPK3, ST3GAL4, CREB5
